GADD45B: innate immunity interactions
Curated in InnateDB. Organism: Homo sapiens.

- E2F1 phsically associates with GADD45B gene (physical association; GADD45B DNA). chromatin immunoprecipitation assay, epithelial cell, cervical cancer cell line, PMID 24912499